Curated chemical-gene interactions, Comparative Toxicogenomics Database
Organism: Mus musculus

The compound results in increased expression of mRNA:
- Akt1, Ccnd1, Elk1, Esr1, Fkbp1a, Fos, Foxo1, Fshr, Gper1, Lhcgr, Mapk1, Mapk3, Mapk6, Mapk8, Myc, Pa2g4, Pdzk1, Pgr, Srf, Tff1 (PMID 37992829)

The compound results in increased expression of protein:
- Esr1, Gper1, Kiss1 (PMID 37992829)
- Nlrp3 (PMID 38369010)

The compound results in decreased expression of mRNA:
- Egfr, Gnrh1 (PMID 37992829)

The compound results in increased phosphorylation of protein:
- Mapk1, Mapk3 (PMID 37992829)

The compound results in decreased secretion of protein:
- Gnrh1 (PMID 37992829)

Interactions in context:
- 4-(6-bromo-1,3-benzodioxol-5-yl)-3a,4,5,9b-3H-cyclopenta(c)quinoline inhibits the reaction [the compound results in increased expression of AKT1 mRNA] (PMID 37992829)
- Fulvestrant inhibits the reaction [the compound results in increased expression of AKT1 mRNA] (PMID 37992829)
- the compound affects the expression of and results in increased secretion of CCL2 protein (PMID 38369010)
- U 0126 inhibits the reaction [the compound results in increased expression of CCND1 mRNA] (PMID 37992829)
- Wortmannin inhibits the reaction [the compound results in increased expression of CCND1 mRNA] (PMID 37992829)
- U 0126 inhibits the reaction [the compound results in increased expression of ELK1 mRNA] (PMID 37992829)
- Wortmannin inhibits the reaction [the compound results in increased expression of ELK1 mRNA] (PMID 37992829)
- Fulvestrant inhibits the reaction [the compound results in increased expression of ESR1 mRNA] (PMID 37992829)
- U 0126 inhibits the reaction [the compound results in increased expression of FKBP1A mRNA] (PMID 37992829)
- Wortmannin inhibits the reaction [the compound results in increased expression of FKBP1A mRNA] (PMID 37992829)
- U 0126 inhibits the reaction [the compound results in increased expression of FOS mRNA] (PMID 37992829)
- Wortmannin inhibits the reaction [the compound results in increased expression of FOS mRNA] (PMID 37992829)
- U 0126 inhibits the reaction [the compound results in increased expression of FOXO1 mRNA] (PMID 37992829)
- Wortmannin inhibits the reaction [the compound results in increased expression of FOXO1 mRNA] (PMID 37992829)
- 4-(6-bromo-1,3-benzodioxol-5-yl)-3a,4,5,9b-3H-cyclopenta(c)quinoline inhibits the reaction [the compound results in increased expression of FSHR mRNA] (PMID 37992829)
- Fulvestrant inhibits the reaction [the compound results in increased expression of FSHR mRNA] (PMID 37992829)
- U 0126 inhibits the reaction [the compound results in increased expression of FSHR mRNA] (PMID 37992829)
- Wortmannin inhibits the reaction [the compound results in increased expression of FSHR mRNA] (PMID 37992829)
- U 0126 inhibits the reaction [the compound results in decreased expression of GNRH1 mRNA] (PMID 37992829)
- Wortmannin inhibits the reaction [the compound results in decreased expression of GNRH1 mRNA] (PMID 37992829)
- 4-(6-bromo-1,3-benzodioxol-5-yl)-3a,4,5,9b-3H-cyclopenta(c)quinoline inhibits the reaction [the compound results in increased expression of GPER1 mRNA] (PMID 37992829)
- the compound results in increased expression of and results in increased secretion of IL1B protein (PMID 38369010)
- the compound results in increased expression of and results in increased secretion of IL6 protein (PMID 38369010)
- 4-(6-bromo-1,3-benzodioxol-5-yl)-3a,4,5,9b-3H-cyclopenta(c)quinoline inhibits the reaction [the compound results in increased expression of LHR mRNA] (PMID 37992829)
- Fulvestrant inhibits the reaction [the compound results in increased expression of LHR mRNA] (PMID 37992829)
- U 0126 inhibits the reaction [the compound results in increased expression of LHR mRNA] (PMID 37992829)
- Wortmannin inhibits the reaction [the compound results in increased expression of LHR mRNA] (PMID 37992829)
- 4-(6-bromo-1,3-benzodioxol-5-yl)-3a,4,5,9b-3H-cyclopenta(c)quinoline inhibits the reaction [the compound results in increased expression of MAPK1 mRNA] (PMID 37992829)
- Fulvestrant inhibits the reaction [the compound results in increased expression of MAPK1 mRNA] (PMID 37992829)
- 4-(6-bromo-1,3-benzodioxol-5-yl)-3a,4,5,9b-3H-cyclopenta(c)quinoline inhibits the reaction [the compound results in increased expression of MAPK3 mRNA] (PMID 37992829)
- Fulvestrant inhibits the reaction [the compound results in increased expression of MAPK3 mRNA] (PMID 37992829)
- 4-(6-bromo-1,3-benzodioxol-5-yl)-3a,4,5,9b-3H-cyclopenta(c)quinoline inhibits the reaction [the compound results in increased expression of MAPK6 mRNA] (PMID 37992829)
- Fulvestrant inhibits the reaction [the compound results in increased expression of MAPK6 mRNA] (PMID 37992829)
- 4-(6-bromo-1,3-benzodioxol-5-yl)-3a,4,5,9b-3H-cyclopenta(c)quinoline inhibits the reaction [the compound results in increased expression of MAPK8 mRNA] (PMID 37992829)
- Fulvestrant inhibits the reaction [the compound results in increased expression of MAPK8 mRNA] (PMID 37992829)
- Wortmannin inhibits the reaction [the compound results in increased expression of MYC mRNA] (PMID 37992829)
- NFKB1 protein promotes the reaction [the compound results in increased expression of NLRP3 protein] (PMID 38369010)
- Wortmannin inhibits the reaction [the compound results in increased expression of PA2G4 mRNA] (PMID 37992829)
- Wortmannin inhibits the reaction [the compound results in increased expression of PDZK1 mRNA] (PMID 37992829)
- the compound binds to and results in increased activity of PPARG protein (PMID 33049310)
- U 0126 inhibits the reaction [the compound results in increased expression of SRF mRNA] (PMID 37992829)
- Wortmannin inhibits the reaction [the compound results in increased expression of SRF mRNA] (PMID 37992829)
- U 0126 inhibits the reaction [the compound results in increased expression of TFF1 mRNA] (PMID 37992829)
- Wortmannin inhibits the reaction [the compound results in increased expression of TFF1 mRNA] (PMID 37992829)
- the compound results in increased expression of and results in increased secretion of TNF protein (PMID 38369010)

Effects on cell and tissue processes:
- the compound results in increased cellular metabolic process, in Hypothalamus, Neurons, Cell Line, Tumor (PMID 37992829)
- the compound results in increased negative regulation of ATP biosynthetic process, in Heart, Aorta, Myocytes, Smooth Muscle (PMID 38369010)
- the compound results in increased positive regulation of cell population proliferation, in Heart, Aorta, Myocytes, Smooth Muscle (PMID 38369010)
- the compound results in increased positive regulation of reactive oxygen species biosynthetic process, in Heart, Aorta, Myocytes, Smooth Muscle (PMID 38369010)

Compound: tetrachlorodian (MeSH C041181)
